Reaction: D-Glucosaminylphosphatidylinositol (MNXM1103957) = 6-(alpha-D-glucosaminyl)-1D-myo-inositol 1,2-cyclic phosphate (MNXM1371735) + 1,2-Diacyl-sn-glycerol (MNXM738571)
Mass and charge balanced.

The same reaction in each source database:
- ModelSEED: D-Glucosaminylphosphatidylinositol = 1,2-Diacyl-sn-glycerol + 6-(alpha-D-Glucosaminyl)-1D-myo-inositol 1,2-cyclic phosphate

Names: 6-(alpha-D-glucosaminyl)-1-phosphatidyl-1D-myo-inositol diacylglycerol-lyase (1,2-cyclic-phosphate-forming); 6-(alpha-D-glucosaminyl)-1-phosphatidyl-1D-myo-inositol; R07635; diacylglycerol-lyase (1,2-cyclic-phosphate-forming); glycosylphosphatidylinositol diacylglycerol-lyase
EC numbers: 4.6.1.14 (glycosylphosphatidylinositol diacylglycerol-lyase)
Source identifiers: ModelSEED rxn07451
MetaNetX MNXR150017
